Drug group: Benzetimide
KEGG drug group DG01301

[Class]
  Neuropsychiatric agent
  DG01491  Muscarinic cholinergic receptor antagonist

[Members]
  D07513  Benzetimide (INN)
  D03087  Benzetimide hydrochloride (USAN)
